Protein: CD274 (CD274 molecule)
Species: Homo sapiens
Database: PhosphoSitePlus regulatory sites
Protein type: Membrane protein, integral
UniProt: Q9NZQ7

Modified sites with a known effect (15):
- Y112 phosphorylation: KLQDAGVyRCMISYG | domain V-set | function: protein stabilization; molecular association, regulation | protein binding: ITM1 (induced) | note: glycosylation, prevents ubiquitination | PMID 31305264
- K162 methylation: CQAEGYPkAEVIWTS | function: molecular association, regulation | process: carcinogenesis, inhibited | protein binding: PD-1 (disrupted) | note: required for SETD7-mediated antitumor immunity; restricts its immunosuppressive function | PMID 37235656
- K178 ubiquitylation: DHQVLSGkTTTTNSK | function: ubiquitination | PMID 36376293
- T180 phosphorylation: QVLSGKTtTTNSKRE | domain C2-set_2 | function: protein degradation; ubiquitination | PMID 27572267
- S184 phosphorylation: GKTTTTNsKREEKLF | domain C2-set_2 | function: protein degradation; ubiquitination | PMID 27572267
- T194 phosphorylation: EEKLFNVtSTLRINT | domain C2-set_2 | function: O-GlcNAc glycosylation; protein stabilization; ubiquitination | process: carcinogenesis, induced | note: inhibits ubiquitination | PMID 34315872
- S195 phosphorylation: EKLFNVTsTLRINTT | domain C2-set_2 | function: protein degradation; ubiquitination; intracellular localization; N-GlcNAc glycosylation | process: carcinogenesis, inhibited; RNA stability, inhibited; DNA repair, inhibited; signaling pathway regulation | PMID 30118680; 35181605
- T210 phosphorylation: TNEIFYCtFRRLDPE | domain C2-set_2 | function: O-GlcNAc glycosylation; protein stabilization; ubiquitination | process: carcinogenesis, induced | note: inhibits ubiquitination | PMID 34315872
- K263 ubiquitylation: TFIFRLRkGRMMDVK | function: protein degradation; ubiquitination | note: induces internalization, endosome trafficking, and lysosomal degradation | PMID 36810288
- K263 acetylation: TFIFRLRkGRMMDVK | function: intracellular localization | process: transcription, inhibited | protein binding: KPNA1 (disrupted); HIP1R (disrupted) | note: nuclear localization that governs immune-response gene expression | PMID 32839551
- S279 phosphorylation: CGIQDTNsKKQSDTH | function: protein degradation; molecular association, regulation; ubiquitination | process: carcinogenesis, inhibited | protein binding: ARIH1 (induced) | PMID 33879767
- K281 ubiquitylation: IQDTNSKkQSDTHLE | function: protein degradation; ubiquitination | note: HUWE1 and TMUB1 antagonistically affect the degradation of PD-L1 | PMID 36376293
- S283 phosphorylation: DTNSKKQsDTHLEET | function: protein degradation; molecular association, regulation; ubiquitination | process: carcinogenesis, inhibited | protein binding: CMTM4 (disrupted); ARIH1 (induced) | PMID 33879767; 33909988
- T285 phosphorylation: NSKKQSDtHLEET__ | function: protein stabilization; molecular association, regulation | process: carcinogenesis, induced | protein binding: SPOP (disrupted) | note: inhibits ubiquitination | PMID 35385574
- T290 phosphorylation: SDTHLEEt_______ | function: protein degradation; protein stabilization; molecular association, regulation | process: carcinogenesis, induced; autophagy, induced | protein binding: HSC70 (induced); SPOP (disrupted) | PMID 35385574; 38007240
